dTDP-6-deoxy-L-talose (cpd02036) in ModelSEED biochemistry

formula C16H24N2O15P2, charge -2, mass 546.0; SMILES Cc1cn([C@H]2C[C@H](O)[C@@H](COP(=O)([O-])OP(=O)([O-])O[C@H]3O[C@@H](C)[C@@H](O)[C@@H](O)[C@H]3O)O2)c(=O)[nH]c1=O; InChIKey ZOSQFDVXNQFKBY-ONRKHWABSA-L

Synonyms: dTDP-6-deoxy-beta-L-talose; dTDP-L-pneumose; dTDP-beta-L-pneumose; thymidine 5'-[3-(6-deoxy-beta-L-talopyranosyl) diphosphate]

KEGG C03187; MetaCyc CPD-344; ChEBI 68576

Consumed in:
- NADP + dTDP-6-deoxy-L-talose <=> NADPH + H+ + dTDP-4-oxo-L-rhamnose (rxn02002, EC 1.1.1.134, 1.1.1.344)
- NAD + dTDP-6-deoxy-L-talose <=> NADH + H+ + dTDP-4-oxo-L-rhamnose (rxn40067, EC 1.1.1.339)
- dTDP-6-deoxy-L-talose <=> dTDP-rhamnose (rxn40124, EC 5.1.3.25)
- dTDP-6-deoxy-L-talose + NAD-P-OR-NOP <=> H+ + dTDP-4-oxo-L-rhamnose + NADH-P-OR-NOP (rxn44898, EC 1.1.1.344)